Xcr1 (MGI:MGI:1346338)
GO-CAM causal activity model. Organism: Mus musculus.

Annotated activities:
- Xcr1 acts causally upstream of or within response to cytokine (occurs in precursor B cell) [direct assay: PMID 10518929]
- Xcr1 acts causally upstream of or within chemotaxis (occurs in precursor B cell) [direct assay: PMID 10518929]
- Xcr1 acts causally upstream of or within release of sequestered calcium ion into cytosol [direct assay: PMID 10518929]